Cofactor and Prosthetic Group Biosynthesis in Escherichia coli O127:H6 str. E2348/69 (part 2 of 2)
Subsystem of iE2348C_1286, a genome-scale metabolic model of Escherichia coli O127:H6 str. E2348/69. It holds 226 reactions and 179 genes.

107. Gamma-glutamylcysteine synthetase (GLUCYS), EC 6.3.2.2
   ATP + L-Cysteine + L-Glutamate → ADP + Gamma-L-Glutamyl-L-cysteine + H+ + Phosphate  (cytosol)
   Genes: E2348C_RS15830

108. Glutathione synthetase (GTHS), EC 6.3.2.3
   ATP + Gamma-L-Glutamyl-L-cysteine + Glycine → ADP + Reduced glutathione + H+ + Phosphate  (cytosol)
   Genes: E2348C_RS17155

109. Formaldehyde glutathione ligase (spontaneous) (FALGTHLs), EC 4.4.1.22
   Formaldehyde + Reduced glutathione ⇌ Hydroxymethylglutathione  (cytosol)
   Genes: none (spontaneous)

110. Formaldehyde dehydrogenase (FALDH2), EC 1.1.1.284
   Hydroxymethylglutathione + NAD+ ⇌ S-Formylglutathione + H+ + NADH  (cytosol)
   Genes: E2348C_RS01595

111. S-Formylglutathione hydralase (SFGTHi), EC 3.1.2.12
   S-Formylglutathione + H2O → Formate + Reduced glutathione + H+  (cytosol)
   Genes: E2348C_RS12315 or E2348C_RS01590

112. Glutathione oxidoreductase (GTHOr), EC 1.8.1.7
   Oxidized glutathione + H+ + NADPH ⇌ 2 Reduced glutathione + NADP+  (cytosol)
   Genes: E2348C_RS20050

113. O-Phospho-4-hydroxy-L-threonine:2-oxoglutarate aminotransferase (OHPBAT), EC 2.6.1.52
   L-Glutamate + 2-Oxo-3-hydroxy-4-phosphobutanoate ⇌ 2-Oxoglutarate + O-Phospho-4-hydroxy-L-threonine  (cytosol)
   Genes: E2348C_RS04785

114. 2-succinyl-5-enolpyruvyl-6-hydroxy-3-cyclohexene-1-carboxylate synthase (SEPHCHCS), EC 2.2.1.9
   2-Oxoglutarate + H+ + Isochorismate → 2-succinyl-5-enolpyruvyl-6-hydroxy-3-cyclohexene-1-carboxylate + CO2  (cytosol)
   Genes: E2348C_RS12910

115. 2-succinyl-6-hydroxy-2,4-cyclohexadiene 1-carboxylate synthase (SHCHCS3), EC 4.2.99.20
   2-succinyl-5-enolpyruvyl-6-hydroxy-3-cyclohexene-1-carboxylate → 2-Succinyl-6-hydroxy-2,4-cyclohexadiene-1-carboxylate + Pyruvate  (cytosol)
   Genes: E2348C_RS12905

116. O-succinylbenzoate-CoA synthase (SUCBZS), EC 4.2.1.113
   2-Succinyl-6-hydroxy-2,4-cyclohexadiene-1-carboxylate → H2O + O-Succinylbenzoate  (cytosol)
   Genes: E2348C_RS12895

117. O-succinylbenzoate-CoA ligase (SUCBZL), EC 6.2.1.26
   ATP + CoA + O-Succinylbenzoate → AMP + Diphosphate + O-Succinylbenzoyl-CoA  (cytosol)
   Genes: E2348C_RS12890

118. 1,4-dihydroxy-2-napthoyl-CoA synthase (DHNCOAS)
   H+ + O-Succinylbenzoyl-CoA → 1,4-dihydroxy-2-napthoyl-CoA + H2O  (cytosol)
   Genes: E2348C_RS12900

119. 1,4-dihydroxy-2-napthoyl-CoA thioesterase (DHNCOAT)
   1,4-dihydroxy-2-napthoyl-CoA + H2O → CoA + 1,4-Dihydroxy-2-naphthoate + H+  (cytosol)
   Genes: E2348C_RS03290

120. Naphthoate synthase (NPHS), EC 4.1.3.36
   O-Succinylbenzoyl-CoA → CoA + 1,4-Dihydroxy-2-naphthoate  (cytosol)
   Genes: E2348C_RS12900

121. 4-Hydroxy-L-threonine synthase (4HTHRS), EC 4.2.3.1
   H2O + O-Phospho-4-hydroxy-L-threonine → 4-Hydroxy-L-threonine + Phosphate  (cytosol)
   Genes: E2348C_RS00020

122. 4-Hydroxy-L-threonine kinase (4HTHRK), EC 2.7.1
   4-Hydroxy-L-threonine + ATP → ADP + H+ + O-Phospho-4-hydroxy-L-threonine  (cytosol)
   Genes: E2348C_RS00015

123. 4-amino-2-methyl-5-phosphomethylpyrimidine synthetase (AMPMS2)
   5-amino-1-(5-phospho-D-ribosyl)imidazole + H2O + NAD+ → 4-Amino-2-methyl-5-phosphomethylpyrimidine + 2 Formate + 3 H+ + NADH  (cytosol)
   Genes: E2348C_RS23135

124. Phosphomethylpyrimidine kinase (PMPK), EC 2.7.4.7
   4-Amino-2-methyl-5-phosphomethylpyrimidine + ATP → 2-Methyl-4-amino-5-hydroxymethylpyrimidine diphosphate + ADP  (cytosol)
   Genes: E2348C_RS12035

125. 2-Methyl-4-amino-5-hydroxymethylpyrimidine diphosphatase (2MAHMP)
   2-Methyl-4-amino-5-hydroxymethylpyrimidine diphosphate + H2O → 4-Amino-2-methyl-5-phosphomethylpyrimidine + H+ + Phosphate  (cytosol)
   Genes: E2348C_RS02000 or E2348C_RS06785

126. Aspartate 1-decarboxylase (ASP1DC), EC 4.1.1.15, 4.1.1.11
   L-Aspartate + H+ → Beta-Alanine + CO2  (cytosol)
   Genes: E2348C_RS00690

127. Pantothenate synthase (PANTS), EC 6.3.2.1
   Beta-Alanine + ATP + (R)-Pantoate → AMP + H+ + (R)-Pantothenate + Diphosphate  (cytosol)
   Genes: E2348C_RS00700

128. Pantothenate kinase (PNTK), EC 2.7.1.33
   ATP + (R)-Pantothenate → D-4'-Phosphopantothenate + ADP + H+  (cytosol)
   Genes: E2348C_RS23035

129. Phosphopantothenate-cysteine ligase (PPNCL2), EC 6.3.2.5
   D-4'-Phosphopantothenate + CTP + L-Cysteine → N-((R)-4-Phosphopantothenoyl)-L-cysteine + CMP + H+ + Diphosphate  (cytosol)
   Genes: E2348C_RS20845

130. Phosphopantothenoylcysteine decarboxylase (PPCDC), EC 4.1.1.36
   N-((R)-4-Phosphopantothenoyl)-L-cysteine + H+ → CO2 + Pantetheine 4'-phosphate  (cytosol)
   Genes: E2348C_RS20845

131. Pantetheine-phosphate adenylyltransferase (PTPATi), EC 2.7.7.3
   ATP + H+ + Pantetheine 4'-phosphate → Dephospho-CoA + Diphosphate  (cytosol)
   Genes: E2348C_RS20820

132. Dephospho-CoA kinase (DPCOAK), EC 2.7.1.24
   ATP + Dephospho-CoA → ADP + CoA + H+  (cytosol)
   Genes: E2348C_RS00550

133. Triphosphoribosyl-dephospho-CoA synthase (TPRDCOAS), EC 2.4.2.52
   ATP + Dephospho-CoA → 2'-(5''-triphosphoribosyl)-3'-dephospho-CoA + Adenine  (cytosol)
   Genes: citG [E2348C_RS02700]

134. L-aspartate oxidase (ASPO5), EC 1.5.99
   L-Aspartate + Fumarate → H+ + Iminoaspartate + Succinate  (cytosol)
   Genes: E2348C_RS15275

135. Quinolinate synthase (QULNS), EC 2.5.1.72
   Dihydroxyacetone phosphate + Iminoaspartate → 2 H2O + Phosphate + Quinolinate  (cytosol)
   Genes: E2348C_RS03365

136. Nicotinate-nucleotide diphosphorylase (carboxylating) (NNDPR), EC 2.4.2.19
   2 H+ + 5-Phospho-alpha-D-ribose 1-diphosphate + Quinolinate → CO2 + Nicotinate D-ribonucleotide + Diphosphate  (cytosol)
   Genes: E2348C_RS00580

137. Nicotinate-nucleotide dimethylbenzimidazole phosphoribosyltransferase (NNDMBRT), EC 2.4.2.21
   5,6-Dimethylbenzimidazole + Nicotinate D-ribonucleotide → N1-(5-Phospho-alpha-D-ribosyl)-5,6-dimethylbenzimidazole + H+ + Nicotinate  (cytosol)
   Genes: E2348C_RS11405

138. Alpha-ribazole 5-phosphate phosphatase (RZ5PP), EC 3.1.3.73
   N1-(5-Phospho-alpha-D-ribosyl)-5,6-dimethylbenzimidazole + H2O → Phosphate + N1-(alpha-D-ribosyl)-5,6-dimethylbenzimidazole  (cytosol)
   Genes: E2348C_RS02830

139. Adenosylcobalamin 5'-phosphate synthase (ADOCBLS), EC 2.7.8.26
   Adenosine-GDP-cobinamide + N1-(alpha-D-ribosyl)-5,6-dimethylbenzimidazole → Adenosylcobalamin + GMP + H+  (cytosol)
   Genes: cobS [E2348C_RS11410]

140. Cob(I)alamin adenosyltransferase (CBLAT), EC 2.5.1.17
   ATP + Cob(I)alamin + H+ ⇌ Adenosylcobalamin + Inorganic triphosphate  (cytosol)
   Genes: E2348C_RS07755

141. Cobinamide adenyltransferase (CBIAT), EC 2.5.1.17
   ATP + Cobinamide + H+ ⇌ Adenosyl cobinamide + Inorganic triphosphate  (cytosol)
   Genes: E2348C_RS07755

142. Adenosyl cobinamide kinase (ADOCBIK), EC 2.7.1.156
   Adenosyl cobinamide + ATP → Adenosyl cobinamide phosphate + ADP + H+  (cytosol)
   Genes: E2348C_RS11415

143. Adenosyl cobinamide phosphate guanyltransferase (ACBIPGT), EC 2.7.7.62
   Adenosyl cobinamide phosphate + GTP + H+ → Adenosine-GDP-cobinamide + Diphosphate  (cytosol)
   Genes: E2348C_RS11415

144. Adenosylcobalamin phosphate synthase (ADOCBLPS)
   N1-(5-Phospho-alpha-D-ribosyl)-5,6-dimethylbenzimidazole + Adenosine-GDP-cobinamide → Adenosylcobalamin-phosphate + GMP + H+  (cytosol)
   Genes: cobS [E2348C_RS11410]

145. Adenosylcobalamin phosphate phosphatase (ADOCBLPP)
   Adenosylcobalamin-phosphate [cytosol] + H2O [periplasm] → Adenosylcobalamin [cytosol] + Phosphate [periplasm]
   Genes: E2348C_RS02830

146. Nicotinic acid mononucleotide pyrophosphorylase (NAMNPP), EC 6.3.4.21
   ATP + H2O + Nicotinate + 5-Phospho-alpha-D-ribose 1-diphosphate → ADP + Nicotinate D-ribonucleotide + Phosphate + Diphosphate  (cytosol)
   Genes: E2348C_RS04910

147. L-aspartate oxidase (ASPO3)
   L-Aspartate + Ubiquinone-8 → H+ + Iminoaspartate + Ubiquinol-8  (cytosol)
   Genes: E2348C_RS15275

148. L-aspartate oxidase (ASPO4)
   L-Aspartate + Menaquinone 8 → H+ + Iminoaspartate + Menaquinol 8  (cytosol)
   Genes: E2348C_RS15275

149. L-aspartate oxidase (ASPO6), EC 1.4.3.16
   L-Aspartate + O2 → Hydrogen peroxide + H+ + Iminoaspartate  (cytosol)
   Genes: E2348C_RS15275

150. Cyclic pyranopterin monophosphate synthase (CPMPS), EC 4.1.99.18
   GTP + H2O → Cyclic pyranopterin monophosphate + Diphosphate  (cytosol)
   Genes: moaA [E2348C_RS03930] and E2348C_RS03940

151. 2,3-dihydroxybenzoylserine hydrolase (DHBSH)
   2,3-dihydroxybenzoylserine + H2O → 2,3-Dihydroxybenzoate + L-Serine  (cytosol)

152. 2,3-dihydro-2,3-dihydroxybenzoate dehydrogenase (DHBD), EC 1.3.1.28
   2,3-Dihydro-2,3-dihydroxybenzoate + NAD+ ⇌ 2,3-Dihydroxybenzoate + H+ + NADH  (cytosol)
   Genes: E2348C_RS02620

153. 2,3-dihydroxybenzoate adenylate synthase (DHBS), EC 2.7.7.58
   2,3-Dihydroxybenzoate + ATP + H+ → (2,3-Dihydroxybenzoyl)adenylate + Diphosphate  (cytosol)
   Genes: entE [E2348C_RS02610]

154. Enterochelin synthase (ENTCS)
   3 (2,3-Dihydroxybenzoyl)adenylate + 3 L-seryl-AMP → 6 AMP + Enterochelin + 9 H+  (cytosol)
   Genes: E2348C_RS02545

155. (L-seryl)adenylate synthase (SERASr)
   ATP + H+ + L-Serine ⇌ Diphosphate + L-seryl-AMP  (cytosol)
   Genes: entF [E2348C_RS02570]

156. 3,4-Dihydroxy-2-butanone-4-phosphate synthase (DB4PS), EC 4.1.99.12
   D-Ribulose 5-phosphate → 3,4-dihydroxy-2-butanone 4-phosphate + Formate + H+  (cytosol)
   Genes: E2348C_RS17925

157. Riboflavin synthase (RBFSa), EC 2.5.1.9, 2.5.1.78
   4-(1-D-Ribitylamino)-5-aminouracil + 3,4-dihydroxy-2-butanone 4-phosphate → 6,7-Dimethyl-8-(1-D-ribityl)lumazine + 2 H2O + Phosphate  (cytosol)
   Genes: E2348C_RS09350

158. Riboflavin synthase (RBFSb), EC 2.5.1.9
   2 6,7-Dimethyl-8-(1-D-ribityl)lumazine → 4-(1-D-Ribitylamino)-5-aminouracil + Riboflavin  (cytosol)
   Genes: E2348C_RS01840

159. Flavin reductase (NAD) (FLVRx), EC 1.5.1.41, 1.5.1.36
   H+ + NADH + Riboflavin → NAD+ + Reduced riboflavin  (cytosol)
   Genes: E2348C_RS22300

160. Flavin reductase (FLVR), EC 1.5.1.41, 1.5.1.30
   H+ + NADPH + Riboflavin → NADP+ + Reduced riboflavin  (cytosol)
   Genes: E2348C_RS22300 or (E2348C_RS16235 and E2348C_RS16240)

161. Riboflavin kinase (RBFK), EC 2.7.1.26
   ATP + Riboflavin → ADP + FMN + H+  (cytosol)
   Genes: E2348C_RS00125

162. FMN adenylyltransferase (FMNAT), EC 2.7.7.2
   ATP + FMN + H+ → FAD + Diphosphate  (cytosol)
   Genes: E2348C_RS00125

163. FMN reductase (FMNRx), EC 1.5.1.41, 1.5.1.42, 1.5.1.36, 1.5.1.39, 1.5.1.-
   FMN + H+ + NADH → Reduced FMN + NAD+  (cytosol)
   Genes: E2348C_RS04940 or E2348C_RS22300

164. FMN reductase (FMNRx2), EC 1.5.1.38, 1.5.1.39, 1.5.1.-
   FMN + H+ + NADPH → Reduced FMN + NADP+  (cytosol)
   Genes: E2348C_RS22300 or E2348C_RS04940 or (E2348C_RS16235 and E2348C_RS16240)

165. 1-Deoxy-D-xylulose kinase (DXYLK), EC 2.7.1
   ATP + 1-deoxy-D-xylulose → ADP + 1-deoxy-D-xylulose 5-phosphate + H+  (cytosol)
   Genes: E2348C_RS20485

166. Erythrose 4-phosphate dehydrogenase (E4PD), EC 1.2.1.72
   D-Erythrose 4-phosphate + H2O + NAD+ ⇌ 4-Phospho-D-erythronate + 2 H+ + NADH  (cytosol)
   Genes: E2348C_RS17025 or E2348C_RS10180

167. Erythronate 4-phosphate (4per) dehydrogenase (PERD), EC 1.1.1.290
   4-Phospho-D-erythronate + NAD+ ⇌ H+ + NADH + 2-Oxo-3-hydroxy-4-phosphobutanoate  (cytosol)
   Genes: E2348C_RS13175

168. FAD reductase (FADRx), EC 1.5.1.37, 1.5.1.36, 1.5.1.45
   FAD + H+ + NADH → FADH2 + NAD+  (cytosol)
   Genes: E2348C_RS22300

169. FAD reductase (FADRx2), EC 1.5.1.45, 1.5.1.30
   FAD + H+ + NADPH → FADH2 + NADP+  (cytosol)
   Genes: E2348C_RS16235 and E2348C_RS16240

170. Chorismate pyruvate lyase (CHRPL), EC 4.1.3.40
   Chorismate → 4-Hydroxybenzoate + Pyruvate  (cytosol)
   Genes: E2348C_RS23450

171. GDP diphosphokinase (GDPDPK), EC 2.7.6.5
   ATP + GDP → AMP + H+ + Guanosine 3',5'-bis(diphosphate)  (cytosol)
   Genes: E2348C_RS16365 or E2348C_RS20985

172. Guanosine-3',5'-bis(diphosphate) 3'-diphosphatase (PPGPPDP), EC 3.1.7.2
   H2O + Guanosine 3',5'-bis(diphosphate) → GDP + Diphosphate  (cytosol)
   Genes: E2348C_RS20985

173. GTP diphosphokinase (GTPDPK), EC 2.7.6.5
   ATP + GTP → AMP + Guanosine 3'-diphosphate 5'-triphosphate + H+  (cytosol)
   Genes: E2348C_RS16365

174. Guanosine 3'-diphosphate 5'-triphosphate 3'-diphosphatase (GDPTPDP), EC 3.1.7.2
   Guanosine 3'-diphosphate 5'-triphosphate + H2O → GTP + Diphosphate  (cytosol)
   Genes: E2348C_RS20985

175. Guanosine-5'-triphosphate,3'-diphosphate diphosphatase (GTPDPDP), EC 3.6.1.40, 3.6.1.11
   Guanosine 3'-diphosphate 5'-triphosphate + H2O → H+ + Phosphate + Guanosine 3',5'-bis(diphosphate)  (cytosol)
   Genes: E2348C_RS21880

176. Hydroxyethylthiazole kinase (HETZK), EC 2.7.1.50
   4-Methyl-5-(2-hydroxyethyl)-thiazole + ATP → 4-Methyl-5-(2-phosphoethyl)-thiazole + ADP + H+  (cytosol)
   Genes: E2348C_RS12040

177. Glutathione hydralase (periplasmic) (GTHRDHpp), EC 3.4.19.13
   Reduced glutathione + H2O → Cys Gly + L-Glutamate  (periplasm)
   Genes: E2348C_RS19785

178. GTP cyclohydrolase II (25drapp) (GTPCII2), EC 3.5.4.25
   GTP + 3 H2O → 2,5-Diamino-6-(ribosylamino)-4-(3H)-pyrimidinone 5'-phosphate + Formate + 2 H+ + Diphosphate  (cytosol)
   Genes: E2348C_RS07815

179. Diaminohydroxyphosphoribosylaminopryrimidine deaminase (25drapp) (DHPPDA2), EC 3.5.4.26
   2,5-Diamino-6-(ribosylamino)-4-(3H)-pyrimidinone 5'-phosphate + H2O + H+ → 5-Amino-6-(5'-phosphoribosylamino)uracil + Ammonium  (cytosol)
   Genes: E2348C_RS01835

180. 5-amino-6-(5-phosphoribosylamino)uracil reductase (APRAUR), EC 1.1.1.193
   5-Amino-6-(5'-phosphoribosylamino)uracil + H+ + NADPH → 5-Amino-6-(5'-phosphoribitylamino)uracil + NADP+  (cytosol)
   Genes: E2348C_RS01835

181. Pyrimidine phosphatase (PMDPHT), EC 3.1.3.104, 3.1.3.-
   5-Amino-6-(5'-phosphoribitylamino)uracil + H2O → 4-(1-D-Ribitylamino)-5-aminouracil + Phosphate  (cytosol)

182. Hydroxymethylpyrimidine kinase (ATP) (HMPK1), EC 2.7.1.49
   4-Amino-5-hydroxymethyl-2-methylpyrimidine + ATP → 4-Amino-2-methyl-5-phosphomethylpyrimidine + ADP + H+  (cytosol)
   Genes: E2348C_RS12035 or pdxK [E2348C_RS13980]

183. GTP cyclohydrolase I (GTPCI), EC 3.5.4.16
   GTP + H2O → 2-Amino-4-hydroxy-6-(erythro-1,2,3-trihydroxypropyl)dihydropteridine triphosphate + Formate + H+  (cytosol)
   Genes: E2348C_RS12305

184. 6-carboxy-5,6,7,8-tetrahydropterin synthase (CPH4S), EC 4.1.2.50
   2-Amino-4-hydroxy-6-(erythro-1,2,3-trihydroxypropyl)dihydropteridine triphosphate + H2O → Acetaldehyde + 6-carboxy-5,6,7,8-tetrahydropterin + H+ + Inorganic triphosphate  (cytosol)
   Genes: E2348C_RS16245

185. 7-deaza-7-carboxyguanine synthase (CDGS), EC 4.3.99.3
   6-carboxy-5,6,7,8-tetrahydropterin + H+ → 7-deaza-7-carboxyguanine + Ammonium  (cytosol)

186. 7-cyano-7-carbaguanine synthase (CCGS), EC 6.3.4.20
   ATP + 7-deaza-7-carboxyguanine + Ammonium → ADP + H2O + H+ + Phosphate + 7-cyano-7-carbaguanine  (cytosol)
   Genes: E2348C_RS01990

187. 7-cyano-7-deazaguanine reductase (CDGR), EC 1.7.1.13
   3 H+ + 2 NADPH + 7-cyano-7-carbaguanine → 2 NADP+ + 7-aminomethyl-7-deazaguanine  (cytosol)
   Genes: E2348C_RS16420

188. Dihydroneopterin triphosphate 2'-epimerase (DHPTPE), EC 5.1.99.
   2-Amino-4-hydroxy-6-(erythro-1,2,3-trihydroxypropyl)dihydropteridine triphosphate ⇌ Dihydromonapterin-triphosphate  (cytosol)
   Genes: folX [E2348C_RS13090]

189. Dihydroneopterin triphosphate pyrophosphatase (DNTPPA), EC 3.6.1.67
   2-Amino-4-hydroxy-6-(erythro-1,2,3-trihydroxypropyl)dihydropteridine triphosphate + H2O → Dihydroneopterin monophosphate + H+ + Diphosphate  (cytosol)
   Genes: E2348C_RS00535 or E2348C_RS10640

190. Dihydroneopterin monophosphate dephosphorylase (DNMPPA), EC 3.6.1.-
   Dihydroneopterin monophosphate + H2O → Dihydroneopterin + Phosphate  (cytosol)

191. Dihydroneopterin aldolase reversible (DHNPA2r), EC 4.1.2.25
   Dihydroneopterin ⇌ 6-hydroxymethyl dihydropterin + Glycolaldehyde  (cytosol)
   Genes: E2348C_RS17990

192. 6-hydroxymethyl-dihydropterin pyrophosphokinase (HPPK2), EC 2.7.6.3
   6-hydroxymethyl dihydropterin + ATP → 6-hydroxymethyl-dihydropterin pyrophosphate + AMP + H+  (cytosol)
   Genes: E2348C_RS00750

193. Dihydroneopterin epimerase (DHNPTE)
   Dihydroneopterin ⇌ Dihydromonapterin  (cytosol)
   Genes: E2348C_RS17990

194. Dihydromonapterin reductase (DHMPTR)
   Dihydromonapterin + H+ + NADPH → NADP+ + Tetrahydromonapterin  (cytosol)
   Genes: E2348C_RS09050

195. Isochorismate synthase (ICHORS_copy2), EC 5.4.4.2
   Chorismate → Isochorismate  (cytosol)
   Genes: E2348C_RS02605

196. Isochorismatase (ICHORT), EC 3.3.2.1
   H2O + Isochorismate → 2,3-Dihydro-2,3-dihydroxybenzoate + Pyruvate  (cytosol)
   Genes: E2348C_RS02615

197. Isochorismate synthase (ICHORS_copy1), EC 5.4.4.2
   Chorismate ⇌ Isochorismate  (cytosol)
   Genes: E2348C_RS12915

198. Lipoate-ATP adenylate transferase (LIPATPT), EC 6.3.1.20, 2.7.7.63
   ATP + Lipoate → Lipoyl-AMP + Diphosphate  (cytosol)
   Genes: lplA [E2348C_RS25250]

199. Lipoyl-adenylate protein ligase (LIPAMPL)
   Lipoyl-AMP → AMP + Lipoate (protein bound)  (cytosol)
   Genes: lplA [E2348C_RS25250]

200. Lipoyl(octanoyl) transferase (LIPOCT)
   H+ + Octanoyl-ACP (n-C8:0ACP) → Acyl carrier protein + Octanoate (protein bound)  (cytosol)
   Genes: E2348C_RS02790

201. Malonyl-CoA methyltransferase (MALCOAMT)
   S-Adenosyl-L-methionine + Malonyl CoA → S-Adenosyl-L-homocysteine + Malonyl-CoA methyl ester  (cytosol)
   Genes: E2348C_RS03905

202. 3-Oxo-glutaryl-[ACP] methyl ester synthase (OGMEACPS)
   H+ + Malonyl-[acyl-carrier protein] + Malonyl-CoA methyl ester → CO2 + CoA + 3-Oxo-glutaryl-[acyl-carrier protein] methyl ester  (cytosol)
   Genes: E2348C_RS06310

203. 3-Oxo-glutaryl-[ACP] methyl ester reductase (OGMEACPR)
   H+ + NADPH + 3-Oxo-glutaryl-[acyl-carrier protein] methyl ester → 3-Hydroxyglutaryl-[acyl-carrier protein] methyl ester + NADP+  (cytosol)
   Genes: fabG [E2348C_RS06320]

204. 3-Oxo-glutaryl-[ACP] methyl ester dehydratase (OGMEACPD), EC 4.2.1.59
   3-Hydroxyglutaryl-[acyl-carrier protein] methyl ester → Enoylglutaryl-[acyl-carrier protein] methyl ester + H2O  (cytosol)
   Genes: E2348C_RS00955

205. Enoylglutaryl-[ACP] methyl ester reductase (EGMEACPR), EC 1.3.1.10
   Enoylglutaryl-[acyl-carrier protein] methyl ester + H+ + NADPH → Glutaryl-[acyl-carrier protein] methyl ester + NADP+  (cytosol)
   Genes: E2348C_RS07885

206. 3-Oxo-pimeloyl-[ACP] methyl ester synthase (OPMEACPS)
   Glutaryl-[acyl-carrier protein] methyl ester + H+ + Malonyl-[acyl-carrier protein] → Acyl carrier protein + CO2 + 3-Oxo-pimeloyl-[acyl-carrier protein] methyl ester  (cytosol)
   Genes: E2348C_RS13190

207. 3-Oxo-pimeloyl-[ACP] methyl ester reductase (OPMEACPR)
   H+ + NADPH + 3-Oxo-pimeloyl-[acyl-carrier protein] methyl ester → 3-Hydroxypimeloyl-[acyl-carrier protein] methyl ester + NADP+  (cytosol)
   Genes: fabG [E2348C_RS06320]

208. 3-Oxo-pimeloyl-[ACP] methyl ester dehydratase (OPMEACPD), EC 4.2.1.59
   3-Hydroxypimeloyl-[acyl-carrier protein] methyl ester → Enoylpimeloyl-[acyl-carrier protein] methyl ester + H2O  (cytosol)
   Genes: E2348C_RS00955

209. Enoylpimeloyl-[ACP] methyl ester reductase (EPMEACPR), EC 1.3.1.10
   Enoylpimeloyl-[acyl-carrier protein] methyl ester + H+ + NADPH → NADP+ + Pimeloyl-[acyl-carrier protein] methyl ester  (cytosol)
   Genes: E2348C_RS07885

210. Pimeloyl-[ACP] methyl ester esterase (PMEACPE), EC 3.1.1.85
   H2O + Pimeloyl-[acyl-carrier protein] methyl ester → Methanol + Pimeloyl-[acyl-carrier protein]  (cytosol)
   Genes: E2348C_RS19630

211. NAD nucleosidase (NADN), EC 3.5.1.-, 3.2.2.5, 3.2.2.6
   H2O + NAD+ → ADPribose + H+ + Nicotinamide  (cytosol)

212. Nicotinamidase (NNAM), EC 3.5.1.19
   H2O + Nicotinamide → Nicotinate + Ammonium  (cytosol)
   Genes: E2348C_RS10125

213. NADP phosphatase (NADPPPS), EC 3.1.3.2, 3.1.3.-, 3.1.3.1
   H2O + NADP+ → NAD+ + Phosphate  (cytosol)

214. 3-methyl-2-oxobutanoate hydroxymethyltransferase (MOHMT), EC 2.1.2.11
   3-Methyl-2-oxobutanoate + H2O + 5,10-Methylenetetrahydrofolate → 2-Dehydropantoate + 5,6,7,8-Tetrahydrofolate  (cytosol)
   Genes: E2348C_RS00705

215. 2-dehydropantoate 2-reductase (DPR), EC 1.1.1.169
   2-Dehydropantoate + H+ + NADPH → NADP+ + (R)-Pantoate  (cytosol)
   Genes: E2348C_RS01890 or E2348C_RS21865

216. NAD diphosphatase (NADDP), EC 3.6.1.22, 3.6.1.9
   H2O + NAD+ → AMP + 2 H+ + NMN  (cytosol)
   Genes: nudC [E2348C_RS23145] or ligA [E2348C_RS13945]

217. Nicotinamide-nucleotide amidase (NMNDA), EC 3.5.1.42
   H2O + NMN → Ammonium + Nicotinate D-ribonucleotide  (cytosol)

218. NMN nucleosidase (NMNN), EC 3.2.2.14
   H2O + NMN → H+ + Nicotinamide + Alpha-D-Ribose 5-phosphate  (cytosol)

219. Nicotinamide-nucleotide adenylyltransferase (NMNAT), EC 2.7.7.18, 2.7.7.1
   ATP + H+ + NMN → NAD+ + Diphosphate  (cytosol)
   Genes: E2348C_RS25270 or E2348C_RS02835

220. NAD kinase (NADK), EC 2.7.1.23
   ATP + NAD+ → ADP + H+ + NADP+  (cytosol)
   Genes: E2348C_RS15570

221. NAD synthase (nh3) (NADS1), EC 6.3.5.1, 6.3.1.5
   ATP + Deamino-NAD+ + Ammonium → AMP + H+ + NAD+ + Diphosphate  (cytosol)
   Genes: E2348C_RS09975

222. Octanoate non-lipoylated apo domain ligase (OCTNLL)
   ATP + H+ + Octanoate (n-C8:0) → AMP + Octanoate (protein bound) + Diphosphate  (cytosol)
   Genes: lplA [E2348C_RS25250]

223. Thiamine kinase (TMK), EC 2.7.1.89
   ATP + Thiamin → ADP + H+ + Thiamin monophosphate  (cytosol)
   Genes: E2348C_RS06385

224. Tyrosine lyase (TYRL), EC 4.1.99.19
   S-Adenosyl-L-methionine + NADPH + L-Tyrosine → P-Cresol + 5'-Deoxyadenosine + Dehydroglycine + H+ + L-Methionine + NADP+  (cytosol)
   Genes: E2348C_RS23115

225. Nmn hydrolysis (NMNR), EC 3.1.3.5, 3.1.3.-
   H2O + NMN → Phosphate + N Ribosylnicotinamide  (extracellular space)
   Genes: E2348C_RS16245

226. Ribosylnicotinamide kinase (RNMK), EC 2.7.1.22
   ATP + N Ribosylnicotinamide → ADP + H+ + NMN  (cytosol)
   Genes: E2348C_RS25270